Reaction: UDP-N-acetyl-alpha-D-galactosamine + N-Acetyl-beta-D-glucosaminyl-glycopeptide = UDP + CPD-8945
Not balanced or not checked.
Compounds:
- UDP-N-acetyl-alpha-D-galactosamine (MNXM1100890; chebi:67138), C17H25N3O17P2, charge -2, SMILES CC(=O)N[C@H]1[C@@H](OP(=O)([O-])OP(=O)([O-])OC[C@H]2O[C@@H](N3C=CC(=O)NC3=O)[C@H](O)[C@@H]2O)O[C@H](CO)[C@H](O)[C@@H]1O
- N-Acetyl-beta-D-glucosaminyl-glycopeptide (MNXM63459; keggC:C04502), C8H14NO6*, charge 0, SMILES [*]O[C@@H]1O[C@H](CO)[C@@H](O)[C@H](O)[C@H]1NC(C)=O
- UDP (MNXM1102128; chebi:58223), C9H11N2O12P2, charge -3, SMILES O=C1C=CN([C@@H]2O[C@H](COP(=O)([O-])OP(=O)([O-])[O-])[C@@H](O)[C@H]2O)C(=O)N1
- CPD-8945 (MNXM1364419; seedM:cpd25504)

The same reaction in each source database:
- ModelSEED: N-Acetyl-beta-D-glucosaminyl-glycopeptide + UDP-GalNAc = UDP + H+ + CPD-8945

Names: N-acetyl-beta-glucosaminyl-glycoprotein 4-beta-N-acetylgalactosaminyltransferase
EC numbers: 2.4.1.244 (N-acetyl-beta-glucosaminyl-glycoprotein 4-beta-N-acetylgalactosaminyltransferase)
Source identifiers: ModelSEED rxn45077
MetaNetX MNXR186090
